16-hydroxyestrone
Homo sapiens, Comparative Toxicogenomics Database, MeSH C026702

16-hydroxyestrone results in increased expression of mRNA:
- PRDX4 (PMID 18272409)

16-hydroxyestrone results in increased expression of protein:
- PRDX4 (PMID 18272409)

Interactions in context:
- UGT2B15 protein results in increased metabolism of 16-hydroxyestrone (PMID 7835232)

Effects on cell and tissue processes:
- [Fingolimod Hydrochloride affects estrogen biosynthetic process] which results in decreased secretion of 16-hydroxyestrone, in Prostate, Cell Line, Tumor (PMID 29654831)
